AMBP: pathway-derived functional interactions
Reactome functional interaction network. Organism: Homo sapiens.

AMBP is functionally linked, without direction, to [same complex] IGHA1, IGHA2, IGHV, IGHV1-2, IGHV1-46, IGHV1-69, IGHV2-5, IGHV2-70, IGHV3-11, IGHV3-13, IGHV3-23, IGHV3-30, IGHV3-33, IGHV3-48, IGHV3-53, IGHV3-7, IGHV3-9, IGHV4-34, IGHV4-39, IGHV4-59, IGHV7-81, IGKC, IGKV1-12, IGKV1-16, IGKV1-17, IGKV1-33, IGKV1-39, IGKV1-5, IGKV1D-12, IGKV1D-16, IGKV2-29, IGKV2-30, IGKV2D-28, IGKV2D-30, IGKV2D-40, IGKV3-11, IGKV3-15, IGKV3-20, IGKV3D-20, IGKV4-1, IGKV5-2, IGLC1, IGLC2, IGLC3, IGLC6, IGLC7, IGLV, IGLV1-40, IGLV1-44, IGLV1-47, IGLV1-51, IGLV2-11, IGLV2-14, IGLV2-23, IGLV2-8, IGLV3-1, IGLV3-19, IGLV3-21, IGLV3-25, IGLV3-27, IGLV6-57, IGLV7-43, JCHAIN, V1-11, V1-13, V1-16, V1-20, V1-3, V1-5, V1-7, V1-9, V2-11, V2-15, V2-17, V2-19, V2-8, V3-2, V3-3, V3-4, V4-1, V4-2, V4-6, V5-1, V5-4, V5-6.